Pathway: heme O biosynthesis
Organism: Dinoroseobacter shibae (strain DSM 16493 / NCIMB 14021 / DFL 12)

Class: Porphyrin-containing compound metabolism

Sub-pathway: heme O from protoheme
Step 1 of 1: Protoheme IX farnesyltransferase, gene ctaB (Dshi_1141), UniProt A8LHT6, EC 2.5.1.141
  heme b + (2E,6E)-farnesyl diphosphate + H2O = Fe(II)-heme o + diphosphate [RHEA:28070]
  Location: Cell inner membrane; Multi-pass membrane protein
  Function: Converts heme B (protoheme IX) to heme O by substitution of the vinyl group on carbon 2 of heme B porphyrin ring with a hydroxyethyl farnesyl side group.
  Evidence for the pathway: by sequence model
